EC 1.14.11.56: L-proline cis-4-hydroxylase

Class: Oxidoreductases (EC 1.-.-.-) > Acting on paired donors, with incorporation or reduction of molecular oxygen. The oxygen incorporated need not be derived from O2 (EC 1.14.-.-) > With 2-oxoglutarate as one donor, and incorporation of one atom each of oxygen into both donors (EC 1.14.11.-)
Reaction catalysed:
- L-proline + 2-oxoglutarate + O2 = cis-4-hydroxy-L-proline + succinate + CO2
Rhea reactions: L-proline + 2-oxoglutarate + O2 = cis-4-hydroxy-L-proline + succinate + CO2 (RHEA:32127)
Comments:
- The enzyme, isolated from Rhizobium species, only produces cis-4-hydroxy-L-proline (cf. EC 1.14.11.57).
- Formerly EC 1.14.11.n3.
Cofactors recorded on its proteins: Fe(2+) (2)

Swiss-Prot proteins (2 in 2 organisms):
- Mesorhizobium japonicum (strain LMG 29417 / CECT 9101 / MAFF 303099) (Mesorhizobium loti (strain MAFF 303099)): mlr6283 (Q989T9)
- Rhizobium meliloti (strain 1021) (Ensifer meliloti) (Sinorhizobium meliloti): R03107 (Q92LF6)
